Organism: Shewanellaceae
Source: RegPrecise 3
Regulator type: Transcription factor
Regulation mode: activator (repressor)
Genomes: Shewanella sp MR-4 (3 genes); Shewanella sp MR-7 (3 genes); Shewanella sp ANA-3 (3 genes); Shewanella oneidensis MR-1 (2 genes); Shewanella piezotolerans WP3 (3 genes); Shewanella denitrificans OS217 (3 genes); Shewanella frigidimarina NCIMB 400 (3 genes); Shewanella putrefaciens CN-32 (3 genes); Shewanella loihica PV-4 (3 genes); Shewanella baltica OS155 (3 genes); Shewanella amazonensis SB2B (3 genes); Shewanella sp W3-18-1 (3 genes); Shewanella woodyi ATCC 51908 (2 genes); Shewanella pealeana ATCC 700345 (3 genes); Shewanella sediminis HAW-EB3 (2 genes); Shewanella halifaxensis HAW-EB4 (3 genes)
Most common sites: ATCTAAAAATTAGAT, ATCTAATTTTTAGAT, ATCTAAAAAATAGAT, ATCTATTTTTTAGAT, ATCTAAAAATTTGAT, ATCAAATTTTTAGAT

Regulated gene orthologs, most conserved first:
- hmgQ (Tyrosine degradation transcriptional regulator, LysR family): 16 of 16 genomes (Shewmr4_2290, Shewmr7_2362, Shewana3_2480, SO1965, swp_2869, Sden_2161, Sfri_2325, Sputcn32_1672, Shew_2153, Sbal_2614, Sama_1570, Sputw3181_2353, Swoo_1933, Spea_1875, Ssed_2686, Shal_2408)
- hpd (4-hydroxyphenylpyruvate dioxygenase (EC 1.13.11.27)): 15 of 16 genomes (Shewmr4_2292, Shewmr7_2364, Shewana3_2482, swp_2871, Sden_2163, Sfri_2327, Sputcn32_1670, Shew_2155, Sbal_2616, Sama_1568, Sputw3181_2355, Swoo_1932, Spea_1873, Ssed_2687, Shal_2410)
- hmgA (Homogentisate 1,2-dioxygenase (EC 1.13.11.5)): 14 of 16 genomes (Shewmr4_2291, Shewmr7_2363, Shewana3_2481, SO1963, swp_2870, Sden_2162, Sfri_2326, Sputcn32_1671, Shew_2154, Sbal_2615, Sama_1569, Sputw3181_2354, Spea_1874, Shal_2409)

Regulog: HmgQ - Shewanellaceae
Biological process: Tyrosine degradation
Effector: 4-hydroxyphenylpyruvate
Regulator family: LysR
